bromoxynil
Rattus norvegicus, Comparative Toxicogenomics Database, MeSH C006826

Bromoxynil results in decreased activity of protein:
- Gja1 (PMID 20510257)

Bromoxynil binds to protein:
- Ttr (PMID 2043046)
